Cholesterol
Oryctolagus cuniculus, Comparative Toxicogenomics Database, MeSH D002784

Cholesterol results in increased expression of protein:
- APP (PMID 12515903)
- LEP (PMID 18402819)
- MYLK (PMID 21052790)
- NOS2 (PMID 12020746)

Cholesterol results in decreased expression of mRNA:
- CD36, PPARG (PMID 18402819)
- NR1H3 (PMID 17963637)

Cholesterol results in increased activity of protein:
- CETP (PMID 10406588)
- MYLK (PMID 21052790)

Cholesterol results in increased expression of mRNA:
- LEP (PMID 18402819)
- NOS3 (PMID 12020746)

Cholesterol results in decreased expression of protein:
- ADIPOQ (PMID 17611329)

Interactions in context:
- Niacin inhibits the reaction [Cholesterol results in decreased expression of ADIPOQ protein] (PMID 17611329)
- Niacin inhibits the reaction [Cholesterol results in decreased expression of CD36 mRNA] (PMID 18402819)
- Bezafibrate inhibits the reaction [Cholesterol results in increased activity of CETP protein] (PMID 10406588)
- [Cholesterol co-treated with Probucol co-treated with Bezafibrate] results in increased activity of CETP protein (PMID 10406588)
- [Cholesterol co-treated with Probucol] results in increased activity of CETP protein (PMID 10406588)
- Niacin inhibits the reaction [Cholesterol results in increased expression of LEP mRNA] (PMID 18402819)
- Niacin inhibits the reaction [Cholesterol results in increased expression of LEP protein] (PMID 18402819)
- ML 7 inhibits the reaction [Cholesterol results in increased activity of MYLK protein] (PMID 21052790)
- [Estradiol co-treated with Cholesterol] results in increased expression of NOS2 protein (PMID 12020746)
- [Estriol co-treated with Cholesterol] results in increased expression of NOS2 protein (PMID 12020746)
- [Estradiol co-treated with Cholesterol] results in increased expression of NOS3 mRNA (PMID 12020746)
- [Estriol co-treated with Cholesterol] results in increased expression of NOS3 mRNA (PMID 12020746)
- NOS3 protein results in decreased abundance of Cholesterol (PMID 14736551)
- [Cholesterol, Dietary results in decreased expression of NR1H3 mRNA] which results in decreased export of Cholesterol (PMID 17395297)
- [Cholesterol results in decreased expression of NR1H3 mRNA] which results in decreased export of Cholesterol (PMID 17963637)
- Niacin inhibits the reaction [[Cholesterol, Dietary results in decreased expression of NR1H3 mRNA] which results in decreased export of Cholesterol] (PMID 17395297)
- Niacin inhibits the reaction [Cholesterol results in decreased expression of NR1H3 mRNA] (PMID 17963637)
- Niacin inhibits the reaction [[Cholesterol results in decreased expression of NR1H3 mRNA] which results in decreased export of Cholesterol] (PMID 17963637)
- [Niacin results in increased expression of NR1H3 mRNA] which results in increased export of Cholesterol (PMID 17395297, 17963637)
- Niacin inhibits the reaction [Cholesterol results in decreased expression of PPARG mRNA] (PMID 18402819)
- [Niacin results in increased expression of PPARG mRNA] which results in increased export of Cholesterol (PMID 17395297, 17963637)
- [Cholesterol co-treated with Estradiol] results in increased expression of PTGS2 mRNA (PMID 10964725)
- [Estradiol co-treated with PTGS2 protein] affects the susceptibility to Cholesterol (PMID 10964725)

Effects on cell and tissue processes:
- Cholesterol affects the reaction [Quercetin inhibits the reaction [tert-Butylhydroperoxide results in increased lipid catabolic process]], in Erythrocytes (PMID 16620793)
- Cholesterol affects the reaction [Rutin inhibits the reaction [tert-Butylhydroperoxide results in increased lipid catabolic process]], in Erythrocytes (PMID 16620793)
- Cholesterol affects the reaction [Rutin inhibits the reaction [tert-Butylhydroperoxide results in increased reactive oxygen species biosynthetic process]], in Erythrocytes (PMID 16620793)
